KCS16, 3-ketoacyl-CoA synthase 16 (Arabidopsis thaliana)
========================================================

Lipid-related gene in the LIPID MAPS Proteome Database (LMP009697). Gene ID 829574. UniProt Q9SYZ0.

Synonyms: 3-ketoacyl-CoA synthase 16; F10M10.20; F10M10_20; KCS16
Summary: Encodes KCS16, a member of the 3-ketoacyl-CoA synthase family involved in the biosynthesis of VLCFA (very long chain fatty acids).
Pathway: Lipid metabolism; fatty acid biosynthesis.
Similarity: Belongs to the chalcone/stilbene synthases family.
GO function: transferase activity, transferring acyl groups other than amino-acyl groups (IEA)
GO process: fatty acid biosynthetic process (IEA)
GO component: membrane (IEA)
Domains: 3-Oxoacyl-[acyl-carrier-protein (ACP)] synthase III C-terminal; FAE1/Type III polyketide synthase-like protein; Thiolase-like; Thiolase-like, subgroup; Very-long-chain 3-ketoacyl-CoA synthase